# Seckel syndrome
KEGG disease H00992
Category: Congenital malformation

Seckel syndrome is a recessively inherited dwarfism characterized by intrauterine growth retardation, proportionate postnatal dwarfism, severe microcephaly, micrognathia, and 'bird-headed' profile. Mental retardation also occurs. Genes that control cellular responses to DNA damage are linked to the syndrome.

## Genes
* (SCKL1) ATR (ATR checkpoint kinase)
* (SCKL2) RBBP8 (RB binding protein 8, endonuclease)
* (SCKL4) CENPJ (centrosome assembly and centriole elongation protein)
* (SCKL5) CEP152 (centrosomal protein 152)
* (SCKL6) CEP63 (centrosomal protein 63)
* (SCKL7) NIN (ninein)
* (SCKL8) DNA2 (DNA replication helicase/nuclease 2)
* (SCKL9) TRAIP (TRAF interacting protein)
* (SCKL10) NSMCE2 (NSE2 SUMO ligase component of SMC5/6 complex)
* (SCKL11) CEP295 (centrosomal protein 295)

## Pathways
* DNA replication (hsa03030)
* Homologous recombination (hsa03440)

## Networks
* Double-strand break repair (nt06506)
* Interstrand crosslink repair (nt06508)
* DNA replication (nt06509)

## Classification
* Human diseases in ICD-11 classification > 20 Developmental anomalies > Multiple developmental anomalies or syndromes > LD24  Syndromes with skeletal anomalies as a major feature
* Pathway-based classification of diseases > Replication, repair and transcription > nt06509  DNA replication
* Pathway-based classification of diseases > Replication, repair and transcription > nt06506  Double-strand break repair
* Pathway-based classification of diseases > Replication, repair and transcription > nt06508  Interstrand crosslink repair

## Cross-references
* ICD-11: LD24.D
* MeSH: C537533 C537534
* OMIM: 210600 606744 613676 613823 614728 614851 615807 616777 617253 620767

## References
* Harsha Vardhan BG et al. Bird-headed dwarf of Seckel. J Indian Soc Pedod Prev Dent 25 Suppl:S8-9 (2007)
* Majoor-Krakauer DF et al. Microcephaly, micrognathia, and bird-headed dwarfism: prenatal diagnosis of a Seckel-like syndrome. Am J Med Genet 27:183-8 (1987) PMID:3300331
* O'Driscoll M et al. A splicing mutation affecting expression of ataxia-telangiectasia and Rad3-related protein (ATR) results in Seckel syndrome. Nat Genet 33:497-501 (2003) PMID:12640452 [SCKL1]
* Qvist P et al. CtIP Mutations Cause Seckel and Jawad Syndromes. PLoS Genet 7:e1002310 (2011) PMID:21998596 [SCKL2]
* Al-Dosari MS et al. Novel CENPJ mutation causes Seckel syndrome. J Med Genet 47:411-4 (2010) PMID:20522431 [SCKL4]
* Kalay E et al. CEP152 is a genome maintenance protein disrupted in Seckel syndrome. Nat Genet 43:23-6 (2011) PMID:21131973 [SCKL5]
* Sir JH et al. A primary microcephaly protein complex forms a ring around parental centrioles. Nat Genet 43:1147-53 (2011) PMID:21983783 [SCKL5 SCKL6]
* Dauber A et al. Novel microcephalic primordial dwarfism disorder associated with variants in the centrosomal protein ninein. J Clin Endocrinol Metab 97:E2140-51 (2012) PMID:22933543 [SCKL7]
* Shaheen R et al. Genomic analysis of primordial dwarfism reveals novel disease genes. Genome Res 24:291-9 (2014) PMID:24389050 [SCKL8]
* Harley ME et al. TRAIP promotes DNA damage response during genome replication and is mutated in primordial dwarfism. Nat Genet 48:36-43 (2016) PMID:26595769 [SCKL9]
* Payne F et al. Hypomorphism in human NSMCE2 linked to primordial dwarfism and insulin resistance. J Clin Invest 124:4028-38 (2014) PMID:25105364 [SCKL10]
* Li N et al. Bi-allelic variants in CEP295 cause Seckel-like syndrome presenting with primary microcephaly, developmental delay, intellectual disability, short stature,  craniofacial and digital abnormalities. EBioMedicine 99:104940 (2024) PMID:38154379 [SCKL11]
